Protein: TERF2IP (TERF2 interacting protein)
Species: Homo sapiens
Database: PhosphoSitePlus regulatory sites
Protein type: DNA replication
UniProt: Q9NYB0

Modified sites with a known effect (1):
- S205 phosphorylation: GDAPVSPsSQKLKRK | function: intracellular localization | process: apoptosis, induced; transcription, induced; transcription, inhibited; signaling pathway regulation | note: important for NFkB activation by TNF-alpha; endothelial cell senescence and activation;  promotes the nuclear export of the TERF2IP-TRF2 complex | PMID 31045573; 31476350
